DMAP1: innate immunity interactions
Curated in InnateDB. Organism: Homo sapiens.

- ACTL6A physically interacts with DMAP1 (physical interaction). tandem affinity purification, epithelial cell, cervical cancer cell line, PMID 14966270
- BRD8 physically interacts with DMAP1 (physical interaction). tandem affinity purification, epithelial cell, cervical cancer cell line, PMID 14966270
- DMAP1 physically interacts with VPS72 (physical interaction). tandem affinity purification, epithelial cell, cervical cancer cell line, PMID 14966270
- EP400 physically interacts with DMAP1 (physical interaction). tandem affinity purification, epithelial cell, cervical cancer cell line, PMID 14966270
- EPC1 physically interacts with DMAP1 (physical interaction). tandem affinity purification, epithelial cell, cervical cancer cell line, PMID 14966270
- ING3 physically interacts with DMAP1 (physical interaction). anti tag coimmunoprecipitation, embryonic kidney cell line, PMID 14966270
- KAT5 physically interacts with DMAP1 (physical interaction). tandem affinity purification, epithelial cell, cervical cancer cell line, PMID 14966270
- MORF4L1 physically interacts with DMAP1 (physical interaction). tandem affinity purification, epithelial cell, cervical cancer cell line, PMID 14966270
- RUVBL1 physically interacts with DMAP1 (physical interaction). tandem affinity purification, epithelial cell, cervical cancer cell line, PMID 14966270
- RUVBL2 physically interacts with DMAP1 (physical interaction). tandem affinity purification, epithelial cell, cervical cancer cell line, PMID 14966270
- SRCAP physically interacts with DMAP1 (physical interaction). tandem affinity purification, epithelial cell, cervical cancer cell line, PMID 14966270
- TRRAP physically interacts with DMAP1 (physical interaction). tandem affinity purification, epithelial cell, cervical cancer cell line, PMID 14966270
- YEATS4 physically interacts with DMAP1 (physical interaction). tandem affinity purification, epithelial cell, cervical cancer cell line, PMID 14966270